Top network affected by MAA
Complex modulation of androgen responsive gene expression by methoxyacetic acid. Gargi Bagchi, et al. Reprod Biol Endocrinol. 2011;9:42-42. PMC3083340, F3

Top network affected by MAA. This network was identified by Ingenuity Pathway Analysis, and involves cell death, cellular development and cell-to-cell signaling and interaction. Dashed arrows indicate regulation of gene expression, arrows with solid lines represent protein-DNA interactions, and solid lines indicate protein-protein interactions. Lines in blue identify factors and processes directly connected to testosterone.

Candidate Homo sapiens genes, from OCR of the figure and alias matching: FOS, BAD, STAT3, CASP9, TNFSF10, LAMC3, BCL2L1, PEBP1, CASP8, RB1, LAMA3, CASP3, FMO2, AR, IQGAP1, ITGB1, SRD5A1, IGF1R, ITGA6, SORBS1, CDH2, LYN, CD82, BCAR1
